Compound: 1-Carbazol-9-yl-3-(3,5-dimethylpyrazol-1-yl)-propan-2-ol
KEGG compound C11560

## Properties
Formula: C20H21N3O
Exact mass: 319.1685
Mol weight: 319.4002

## Cross-references
PubChem: 13725
ChEBI: 616
NIKKAJI: J1.679.146F
